MMP26
Organism: Homo sapiens
Modification: cleavage
Protein name: Matrix metalloproteinase-26

Substrates and sites (the sources may list a subunit or partner of the modifying enzyme):
1. IGFBP1: His165 [HPRD; PMID 12119297]
2. MMP9: Ala93 [HPRD; PMID 12586837]